A biosynthetic gene cluster
Organism: Streptomyces avermitilis (NCBI taxon 33903)
Biosynthetic class: terpene
Locus: AB070934.1
Annotation: completeness unknown, quality questionable.

Genes, in cluster order
BAB69138.1 (120 aa, + strand): hypothetical protein
BAB69139.1 (182 aa, - strand): integral membrane protein
crtU (BAB69140.1; 500 aa, - strand): phytoene desaturase. predicted role: biosynthetic, additional; domains DAO
crtT (BAB69141.1; 243 aa, - strand): methyltransferase. predicted role: biosynthetic, additional
crtY (BAB69142.1; 448 aa, - strand): lycopene cyclase. predicted role: biosynthetic; domains Lycopene_cycl
crtE (BAB69143.1; 379 aa, + strand): geranylgeranyl pyrophosphase synthase. predicted role: biosynthetic, additional
crtI-1 (BAB69144.1; 513 aa, + strand): phytoene synthase. predicted role: biosynthetic, additional; domains DAO
crtI-2 (BAB69145.1; 342 aa, + strand): phytoene synthase. predicted role: biosynthetic; domains phytoene_synt
crtV (BAB69146.1; 359 aa, + strand): methyltransferase
BAB69147.1 (699 aa, - strand): secreted protein
BAB69148.1 (680 aa, - strand): beta-galactosidase

References: PMID 11572948

This cluster makes carotenoid (MIBiG BGC0000633).

Compounds
carotenoid: C46H90O6, 738.6737 Da; SMILES C[C@H](CCCCC(C)CCC[C@@H](C)CCCC(C)CCC=C(C)C)CCC[C@H](C)CCC[C@H](C)CCCC(C)(C)O[C@@H]1[C@@H]([C@H]([C@@H]([C@H](O1)CO)O)O)O; database ids pubchem:446841